iSFxv_1172: Alanine and Aspartate Metabolism
Organism: Shigella flexneri 2002017
9 reactions and 12 genes.

- L-Alanine <-> D-Alanine in the cytosol. Alanine racemase (EC 5.1.1.1), encoded by dadX or alr.
- D-Alanine + FAD + H2O -> FADH2 + Ammonium + Pyruvate in the cytosol. D-Amino acid dehydrogenase (EC 1.4.99.1), encoded by dadA.
- 2-Oxoglutarate + L-Alanine <-> L-Glutamate + Pyruvate in the cytosol. L-alanine transaminase (EC 2.6.1.2), encoded by yfbQ or yfdZ.
- 2-Oxoglutarate + L-Aspartate <-> L-Glutamate + Oxaloacetate in the cytosol. Aspartate transaminase (EC 2.6.1.1), encoded by aspC.
- L-Asparagine + H2O -> L-Aspartate + Ammonium in the periplasm. L-asparaginase (EC 3.5.1.38, 3.5.5.4, 3.5.1.1), encoded by ansB.
- L-Asparagine + H2O -> L-Aspartate + Ammonium in the cytosol. L-asparaginase (EC 3.5.1.38, 3.5.5.4, 3.5.1.1), encoded by ansA or iaaA.
- L-Aspartate + ATP + L-Glutamine + H2O -> AMP + L-Asparagine + L-Glutamate + H+ + Diphosphate in the cytosol. Asparagine synthase (glutamine-hydrolysing) (EC 6.3.5.4), encoded by asnB.
- L-Aspartate + ATP + Ammonium -> AMP + L-Asparagine + H+ + Diphosphate in the cytosol. Asparagine synthetase (EC 6.3.1.1, 6.3.5.4), encoded by asnA.
- L-Aspartate -> Fumarate + Ammonium in the cytosol. L-aspartase (EC 4.3.1.1), encoded by aspA.